Candidate Homo sapiens genes, from OCR of the figure and alias matching: YWHAZ, LINC01276, EPOR, PIP4K2C, GAST, PWP2, CS, F2R, CD2, EREG, RAB27B, ISCA2, TRG-AS1, LINC01278, GAS5-AS1, PIP4K2A, INPP4A, CBLB, PPP2R5C
Candidate Mus musculus genes, from OCR of the figure and alias matching: Ywhaz, Epor, Pip4k2c, Gast, Pwp2, Cs, F2r, Cd2, Ereg, Rab27b, Isca2, Pip4k2a, Inpp4a, Cblb, Ppp2r5c

Caption: T1DM-related ceRNA regulatory network and disease pathway network. a The T1DM-related ceRNA regulatory network. b The disease pathway network. Square, triangle, and circle nodes represent lncRNAs, miRNAs, and mRNAs, respectively. Nodecolors range from green to red, which indicate downregulated to upregulated expression changes
Paper: Signature RNAS and related regulatory roles in type 1 diabetes mellitus based on competing endogenous RNA regulatory network analysis. Qinghong Shi, et al. BMC Med Genomics. 2021;14:133. PMC8130321, F5
Pathway figure: Signature RNAS and related regulatory roles in type 1 diabetes mellitus based on competing endogenous RNA regulatory network analysis
